Category: Edema, Cardiac
Organism: Homo sapiens
Source: DisGeNet, disease

Members (3):
AQP1, IFT122, UBIAD1